MNXR103697: Beta-Glucuronidase

Reaction: D-glucuronate (MNXM1105765) + gamma-CEHC (MNXM54295) = Gama-CEHC-glucuronide (MNXM163393) + H2O (WATER)
Mass and charge balanced.

The same reaction in each source database:
- BiGG RE2541C (Beta-Glucuronidase): D-Glucuronate + H+ + Gama-carboxyethyl-hydroxychroman = H2O H2O + Gama-CEHC-glucuronide
- BiGG RE2541E (Beta-Glucuronidase): D-Glucuronate + H+ + Gama-carboxyethyl-hydroxychroman = H2O H2O + Gama-CEHC-glucuronide
- BiGG RE2541L (RE2541): D-Glucuronate + H+ + Gama-carboxyethyl-hydroxychroman = H2O H2O + Gama-CEHC-glucuronide
- VMH RE2541C: Water + gama-CEHC-glucuronide => h + D-glucuronate + gama-carboxyethyl-hydroxychroman
- VMH RE2541E: Water + gama-CEHC-glucuronide => h + D-glucuronate + gama-carboxyethyl-hydroxychroman
- VMH RE2541L: Water + gama-CEHC-glucuronide => h + D-glucuronate + gama-carboxyethyl-hydroxychroman
